glutathione-mediated detoxification I
Source: HumanCyc, through Pathway Commons. Organism: Homo sapiens.
Genes (21): ANPEP, GGT5, GSTA1, GSTA2, GSTA3, GSTA4, GSTA5, GSTK1, GSTM1, GSTM2, GSTM3, GSTM5, GSTO2, GSTP1, GSTT1, GSTT2, GSTZ1, MGST1, MGST2, MGST3, NAT8
Small molecules (15): 2-aminoacrylate; 2-iminopropanoate; HX; L-glutamate(1-); S-substituted L-cysteine; S-substituted N-acetyl-L-cysteine; S-substituted glutathione; acetyl-CoA(4-); ammonium; coenzyme A(4-); glutathionate(1-); glycine zwitterion; organohalogen compound; pyruvate; thiol
These relations were computed from reaction records, so a cited paper may support only one of the underlying steps.

Binary relations derived from the pathway's reactions:
- ANPEP catalyses a step that precedes the step catalysed by NAT8.
- GGT5 catalyses a step that precedes the step catalysed by ANPEP [PMID 21447318].
- Each of GSTA1, GSTA2 catalyses a step that precedes the step catalysed by GGT5 [PMID 8431482, 21447318].
- Each of GSTA3, GSTA4, GSTA5, GSTK1, GSTM2, GSTM3, GSTM5, GSTO2, GSTT2, MGST1 catalyses a step that precedes the step catalysed by GGT5 [PMID 21447318].
- Each of GSTM1, GSTP1, GSTT1 catalyses a step that precedes the step catalysed by GGT5 [PMID 9080, 19463, 2573352, 3395122, 8813074, 17924658 and 4 more].
- GSTZ1 catalyses a step that precedes the step catalysed by GGT5 [PMID 12852784, 21447318].
- Each of MGST2, MGST3 catalyses a step that precedes the step catalysed by GGT5 [PMID 6120203, 11160764, 18357468, 18357469, 21447318].
- S-substituted glutathione is consumed under control of GGT5 [PMID 21447318].
- organohalogen compound is consumed under control of GSTA1, GSTA2 [PMID 8431482]; GSTA3, GSTA4, GSTA5, GSTK1, GSTM1, GSTM2, GSTM3, GSTM5, GSTO2, GSTP1, GSTT1, GSTT2, MGST1, MGST2, MGST3; GSTZ1 [PMID 12852784].
- S-substituted L-cysteine is consumed under control of NAT8.
- acetyl-CoA(4-) is consumed under control of NAT8 [PMID 17425515, 19011241].
- glutathionate(1-) is consumed under control of GSTA1, GSTA2 [PMID 6989049, 8182750, 8203914, 8331657, 8431482, 9551553 and 20 more]; GSTA3, GSTA4, GSTA5, GSTM2, GSTM3, GSTM5, GSTT2 [PMID 8182750, 8203914, 8331657, 8431482, 9551553, 9839448 and 15 more]; GSTK1 [PMID 1885604, 2034681, 2345169, 7587384, 7789971, 8244977 and 23 more]; GSTM1 [PMID 3395122, 6989049, 8182750, 8203914, 8331657, 8431482 and 21 more]; GSTO2 [PMID 8182750, 8203914, 8331657, 8431482, 9551553, 9839448 and 17 more]; GSTP1 [PMID 807573, 3395122, 3457020, 8182750, 8203914, 8331657 and 23 more]; GSTT1 [PMID 3395122, 8182750, 8203914, 8331657, 8431482, 9551553 and 16 more]; GSTZ1 [PMID 8182750, 8203914, 8244977, 8331657, 8431482, 9380738 and 22 more]; MGST1 [PMID 3372534, 8244977, 8703034, 8812420, 9278457, 9380738 and 5 more]; MGST2, MGST3 [PMID 3372534, 8244977, 8703034, 8812420, 9278457, 9380738 and 5 more].
- S-substituted glutathione is used to produce L-glutamate(1-).
- Each of organohalogen compound, glutathionate(1-) is used to produce HX, S-substituted glutathione.
- S-substituted L-cysteine is used to produce 2-aminoacrylate, S-substituted N-acetyl-L-cysteine, coenzyme A(4-), thiol.
- acetyl-CoA(4-) is used to produce S-substituted N-acetyl-L-cysteine; coenzyme A(4-) [PMID 34392, 676035, 1121274, 1127438, 1339386, 1358203 and 233 more].
- 2-aminoacrylate is used to produce 2-iminopropanoate.
- 2-iminopropanoate is used to produce ammonium, pyruvate.
- ANPEP controls production of S-substituted L-cysteine, glycine zwitterion.
- GGT5 controls production of L-glutamate(1-) [PMID 9080, 19463, 2573352, 6120203, 6122208, 8813074 and 6 more].
- Each of GSTA1, GSTA2 controls production of HX, S-substituted glutathione [PMID 8431482].
- Each of GSTA3, GSTA4, GSTA5, GSTK1, GSTM1, GSTM2, GSTM3, GSTM5, GSTO2, GSTP1, GSTT1, GSTT2, MGST1, MGST2, MGST3 controls production of HX, S-substituted glutathione.
- GSTZ1 controls production of HX, S-substituted glutathione [PMID 12852784].
- NAT8 controls production of S-substituted N-acetyl-L-cysteine; coenzyme A(4-) [PMID 17425515, 19011241].
- organohalogen compound reacts with glutathionate(1-).
- S-substituted L-cysteine reacts with acetyl-CoA(4-).
- Found in complexes with one another: GSTA1, GSTA2.